Organism: Homo sapiens
Category: Drug Action

Compounds and other labels in the diagram:
Bepridil

Pathway: Bepridil Drug Metabolism Action Pathway (PW145330)